Organism: Homo sapiens
Category: Metabolite Pathway / Metabolic

## Summary
Metabolites of Gliclazide are predicted with biotransformer.

## Proteins
Cytochrome P450 1A2 (CYP1A2, P05177); Cytochrome P450 3A4 (CYP3A4, P08684)

## Compounds and other labels in the diagram
Gliclazide; Liver

## References
PMID 35536252, PMID 2575218, PMID 3755823, PMID 3462722, PMID 11181494, PMID 3460094, PMID 3267210

Pathway: Gliclazide Predicted Metabolism Pathway (SMP0174840)